diacylsucrose biosynthesis (Solanum) (MetaCyc pathway; reactions matched in BKMS-react)

1. 4-(3-methylbutanoyl)sucrose + isobutanoyl-CoA = 3-isobutanoyl-4-(3-methylbutanoyl)sucrose + coenzyme A
   enzyme:  (EC 2.3.1)
   note: natural substrates
   ids: MetaCyc RXN18C3-29
2. 4-(3-methylbutanoyl)sucrose + 3-methylbutanoyl-CoA = 3,4-di(3-methylbutanoyl)sucrose + coenzyme A
   enzyme:  (EC 2.3.1)
   note: natural substrates
   ids: MetaCyc RXN18C3-30
3. 4-(3-methylbutanoyl)sucrose + (2S)-2-methylbutanoyl-CoA = 3-(2-methylbutanoyl)-4-(3-methylbutanoyl)sucrose + coenzyme A
   enzyme:  (EC 2.3.1)
   note: natural substrates
   ids: MetaCyc RXN18C3-31
4. 4-(3-methylbutanoyl)sucrose + decanoyl-CoA = 3-decanoyl-4-(3-methylbutanoyl)sucrose + coenzyme A
   enzyme:  (EC 2.3.1)
   note: natural substrates
   ids: MetaCyc RXN18C3-32
5. 4-(3-methylbutanoyl)sucrose + lauroyl-CoA = 3-dodecanoyl-4-(3-methylbutanoyl)sucrose + coenzyme A
   enzyme:  (EC 2.3.1)
   note: natural substrates
   ids: MetaCyc RXN18C3-33
Gene names in square brackets are Swiss-Prot proteins with that EC number.